Pathway figure: Schematic summary of nutritional interactions in the cnidarian-dinoflagellate symbiosis
Paper: Cell Biology of Cnidarian-Dinoflagellate Symbiosis. Simon K. Davy, et al. Microbiol Mol Biol Rev. 2012 Jun;76(2):229-261. PMC3372257, F5

Caption: Schematic summary of nutritional interactions in the cnidarian-dinoflagellate symbiosis. 1, dissolved inorganic carbon (DIC) uptake. DIC is acquired either as bicarbonate (HCO3−) from the surrounding seawater or as CO2 from the seawater or host metabolism/calcification. In the case of HCO3−, it must be converted to CO2 prior to photosynthesis by the dinoflagellate symbiont. 2, photosynthesis. CO2 is photosynthetically fixed through the Calvin-Benson cycle (i.e., the C3pathway), with the dinoflagellate ultimately synthesizing a range of organic compounds, including amino acids. 3, translocation. A portion of the photosynthetic products are translocated to the host cell. 4, reverse translocation. Organic compounds are likely translocated from the host to the symbiont; these compounds could arise from host metabolism or be in the same forms as those originally translocated by the symbiont. 5, host metabolism. Translocated compounds are used, alongside dissolved organic matter (DOM) and particulate organic matter (POM) taken up from seawater, to support host metabolism. The catabolism of nitrogenous compounds ultimately leads to the generation of ammonium waste that can be assimilated by the symbiont. 6, ammonium assimilation. Excretory and seawater ammonium can be assimilated by both the host cell (pathway not shown) and the symbiont, with translocated organic compounds providing carbon skeletons necessary for host assimilation. The assimilation of excretory ammonium back into amino acids by the dinoflagellate symbiont completes the process of “nitrogen recycling” by the symbiosis. 7, nitrate assimilation. Nitrate is taken up from the seawater, but only the symbiont can convert it to ammonium for subsequent assimilation into amino acids. 8, phosphate assimilation. Phosphate is likewise taken up from seawater and can be assimilated by the dinoflagellate symbiont. Note that uptake of nutrients can also occur from the ambient seawater via the epidermis (not illustrated), but for simplicity these pathways are not shown.
